Type: small molecule
Organism: Homo sapiens

Targets:
- [this small molecule] up-regulates the activity of CKB by chemical activation. PMID 18502307
- [this small molecule] up-regulates the activity of CKM by chemical activation. PMID 18502307
- [this small molecule] up-regulates the activity of CKMT1A by chemical activation. PMID 18502307
- [this small molecule] up-regulates the activity of CKMT2 by chemical activation. PMID 18502307

Regulator: creatine
Identifier: CHEBI:16919